Type: protein
Organism: Homo sapiens

Curated causal relations that act on it:
1. RNF4 (E3 ubiquitin-protein ligase RNF4) up-regulates the activity of [this protein] by binding.
  Evidence (PMID 15496512; Homo sapiens): Coactivator RNF4 is involved in the GCH gene expression. Through serial deletion and mutagenesis studies of the GCH promoter, we defined the RNF4-responsive element on GCH proximal promoter as a CCAAT box. RNF4 did not possess specific DNA binding activity toward this CCAAT box, which suggests that RNF4 may be a coactivator of the CCAAT boxbinding protein nuclear factor Y (NF-Y). RNF4 is a coactivator for nuclear factor Y on GTP cyclohydrolase I proximal promoter.
2. CDK2 (Cyclin-dependent kinase 2) up-regulates the activity of [this protein] by phosphorylation at Ser326 (FSPKEKDsPHMQDPN), Ser320 (GEGGRFFsPKEKDSP).
  Evidence (PMID 12857729): Cdk2 phosphorylates two serine residues near the DNA-binding domain of the YA subunit of NF-Y. Cyclin A-cdk2 appears to associate with NF-Y both in vitro and in vivo. Furthermore, YA protein is phosphorylated in parallel with a cell cycle-dependent activation of cdk2 kinase and cyclin A expression. YA phosphorylation is unnecessary for heterotrimer formation with the YB-YC dimer. However, NF-Y containing a phosphorylation-deficient mutant form of YA, YA-aa, has its DNA binding activity impaired. \ To examine whether cdk2 phosphorylates the two serine residues at positions 320 and 326 in YA, we replaced either or both with alanine by site-directed mutagenesis. In a kinase assay using purified GST fusion proteins in vitro, cdk2 phosphorylated the wild type and both of the single-mutant proteins (YA-as and -sa), but not the double-mutant protein (YA-aa)

Regulated entity: NFYA
Identifier: P23511
Protein name: Nuclear transcription factor Y subunit alpha